Pathway figure: An integrative transcriptomic approach to identify depot differences in genes and microRNAs in adipose tissues from high fat fed mice
Paper: An integrative transcriptomic approach to identify depot differences in genes and microRNAs in adipose tissues from high fat fed mice. Nadeeja N. Wijayatunga, et al. Oncotarget. 2018 Feb 6;9(10):9246-9261. PMC5823660, F3
Text mining of the figure suggests these Homo sapiens genes: ATF6, TRAF2, ATF4, XBP1, CALR, CANX, BCL2

Caption: Genes and miRNAs with higher expression in VAT than in BAT are indicated in red, while those with lower expression in VAT than in BAT are in green. Complete lines indicate direct relationships and dashed lines indicate indirect relationships.
